MNXR170511: ent-cassadiene hydroxylase

Reaction: 3 reduced [NADPH--hemoprotein reductase] + ent-cassa-12,15-diene + 3 O2 = 3 oxidized [NADPH--hemoprotein reductase] + ent-3beta-hydroxycassa-12,15-dien-2-one + 4 H2O
Not balanced or not checked.
Compounds:
- reduced [NADPH--hemoprotein reductase] (MNXM1090405; rheaG:11964)
- ent-cassa-12,15-diene (MNXM1107104; chebi:50060), C20H32, charge 0, SMILES C=CC1=CC[C@@H]2[C@H](CC[C@@H]3C(C)(C)CCC[C@@]23C)[C@@H]1C
- O2 (MNXM735438; chebi:15379), O2, charge 0, SMILES O=O
- oxidized [NADPH--hemoprotein reductase] (MNXM1090406; rheaG:11965)
- ent-3beta-hydroxycassa-12,15-dien-2-one (MNXM745664; chebi:138970), C20H30O2, charge 0, SMILES C=CC1=CC[C@@H]2[C@H](CC[C@@H]3C(C)(C)[C@H](O)C(=O)C[C@@]23C)[C@@H]1C
- H2O (WATER; mnx:WATER), H2O, charge 0, SMILES [H]O[H]
EC numbers: 1.14.14.69 (ent-cassadiene hydroxylase)

The same reaction in each source database:
- Rhea 55480: ent-cassa-12,15-diene + 3 reduced [NADPH--hemoprotein reductase] + 3 O2 = ent-3beta-hydroxycassa-12,15-dien-2-one + 3 oxidized [NADPH--hemoprotein reductase] + 4 H2O + 3 H(+)
